MAPKAPK3: pathway-derived functional interactions
Reactome functional interaction network. Organism: Homo sapiens.

MAPKAPK3 acts on [activation] HSPB1.
MAPKAPK3 acts on [catalysis] BMI1, CBX2, CBX4, CBX6, CBX8, H3-3A, H3C1, H3C15, H4C1, PHC1, PHC2, PHC3, RING1, RNF2, SCMH1.
MAPKAPK3 is acted on by [catalysis, same complex, shared input] MAPK11, MAPK14.
MAPKAPK3 is acted on by [catalysis] MAP2K3, MAP2K6.